MNXR103562: Deoxyhypusine Synthase

Reaction: NADH + H(+) + dehydrospermidine = spermidine + NAD(+)
Mass and charge balanced.
EC numbers: 2.5.1.46 (deoxyhypusine synthase)

The same reaction in each source database:
- BiGG RE1897C (Deoxyhypusine Synthase): H+ + Nicotinamide adenine dinucleotide - reduced + N-[(E)-4-ammoniobutylidene]propane-1,3-diaminium = Nicotinamide adenine dinucleotide + Spermidine
- KEGG R07477 (spermidine:NAD+ oxidoreductase): Spermidine + NAD+ <=> Dehydrospermidine + NADH + H+
- MetaCyc RXN-13414: spermidine + NAD+ => (E)-(4-aminobutylidene)(3-aminopropyl)amine + NADH + H+
- Rhea 19905: spermidine + NAD(+) = dehydrospermidine + NADH + H(+)
- ModelSEED rxn07308 (spermidine:NAD+ oxidoreductase; R07477): NAD + Spermidine = NADH + H+ + Dehydrospermidine
- VMH RE1897C: Nicotinamide adenine dinucleotide + Spermidine => h + Nicotinamide adenine dinucleotide - reduced + N-[(E)-4-ammoniobutylidene]propane-1,3-diaminium
